Glutamate Metabolism in Escherichia coli KO11FL
Subsystem of iEKO11_1354, a genome-scale metabolic model of Escherichia coli KO11FL. It holds 5 reactions and 9 genes.

reaction | equation | compartment | EC | gene rule | PMID
GLUNpp: Glutaminase | L-Glutamine + H2O → L-Glutamate + Ammonium | periplasm | 6.3.5.2, 4.3.3.6, 6.3.5.5, 1.4.7.1, 6.3.5.4, 3.5.1.2, 6.3.4.2, 1.4.1.13, 3.5.1.38 | EKO11_0771 | -
GLNS: Glutamine synthetase | ATP + L-Glutamate + Ammonium → ADP + L-Glutamine + H+ + Phosphate | cytosol | 6.3.1.2 | EKO11_4492 or EKO11_2553 | -
GLUN: Glutaminase | L-Glutamine + H2O → L-Glutamate + Ammonium | cytosol | 6.3.5.2, 4.3.3.6, 6.3.5.5, 1.4.7.1, 6.3.5.4, 3.5.1.2, 6.3.4.2, 1.4.1.13, 3.5.1.38 | EKO11_1961 or EKO11_3362 or EKO11_2292 | -
GLUDy: Glutamate dehydrogenase (NADP) | L-Glutamate + H2O + Nicotinamide adenine dinucleotide phosphate ⇌ 2-Oxoglutarate + H+ + Nicotinamide adenine dinucleotide phosphate - reduced + Ammonium | cytosol | 1.4.1.13, 1.4.1.3, 1.4.1.4 | EKO11_2014 | -
GLUSy: Glutamate synthase (NADPH) | 2-Oxoglutarate + L-Glutamine + H+ + Nicotinamide adenine dinucleotide phosphate - reduced → 2 L-Glutamate + Nicotinamide adenine dinucleotide phosphate | cytosol | 1.4.1.13 | EKO11_0506 and EKO11_0505 | -